Causal activity model. Organism: Mus musculus.

1. transporter activity, enabled by Abcc1 [direct assay: PMID 31189668]
   occurs in: brain [PMID 31189668]
2. transporter activity, enabled by Abcc1 [direct assay: PMID 31189668]
   occurs in: lung [PMID 31189668]

Gene products: Abcc1

Model: Abcc1 mouse PMID:31189668